Signalling family: Signaling by Cholecystokinin
Organism: Homo sapiens
Source: CellPhoneDB v5

Ligand -> receptor pairs (+ joins subunits):
- CCK -> CCKAR (ligand-receptor)
- CCK -> CCKBR (ligand-receptor)

Ligand-side genes: CCK (Cholecystokinin)
Receptor genes: CCKAR (Cholecystokinin receptor type A); CCKBR (Gastrin/cholecystokinin type B receptor)